Regulator: enzalutamide
Type: chemical
Organism: Homo sapiens
Identifier: CHEBI:68534

Targets:
enzalutamide (chemical) down-regulates AR by chemical inhibition. Other